Reaction: lichenin (MNXM19035) + H2O (WATER) = a short glucan (MNXM9105)
Not balanced or not checked.
Compounds:
- lichenin (MNXM19035; chebi:6452)
- H2O (WATER; mnx:WATER), H2O, charge 0, SMILES [H]O[H]
- a short glucan (MNXM9105; metacycM:Short-glucans)

The same reaction in each source database:
- ModelSEED: H2O + Lichenin = Short-glucans

Names: beta-(1->4)-D-glucan 4-glucanohydrolase; (1->3)-(1->4)-beta-D-glucan 4-glucanohydrolase; 1,3,1,4-beta-glucan 4-glucanohydrolase; 1,3,1,4-beta-glucan endohydrolase; 1,3-1,4-beta-D-glucan 4-glucanohydrolase; 3.2.1.73-RXN.c; lichenase; licheninase
EC numbers: 3.2.1.73 (licheninase)
Source identifiers: ModelSEED rxn17988
MetaNetX MNXR174378
